stachyose biosynthesis

Organism: Arabidopsis thaliana
Source: AraCyc PMN 17

Steps:
1. UDP-α-D-galactose + myo-inositol => H+ + galactinol + UDP (EC 2.4.1.123; 2.4.1.123-RXN)
   enzyme: galactinol synthase, encoded by GolS4 (AT1G60470), GolS5 (AT5G23790); evidence: PMID 11846875
   enzyme: inositol 3-alpha-galactosyltransferase, encoded by AT5G30500, AT4G26250, AT1G60450
   enzyme: galactinol synthase, encoded by GolS3 (AT1G09350); evidence: PMID 11846875. Note: This gene was heterologously expressed in E. coli as a GST-fusion protein. The purified GST-fusion protein was shown to catalyze the synthesis of galactinol from myo-inositol and UDP-galactose [PMID 11846875].
   enzyme: galactinol synthase, encoded by GolS1 (AT2G47180); evidence: PMID 15466240, 11846875, 18502973. Note: GolS1 is a galactinol synthase. When, the GolS1 gene was heterologously expressed in E. coli as a GST-fusion protein, the purified GST-fusion protein was shown to catalyze the synthesis of galactinol from myo-inositol and UDP-galactose [PMID 11846875]. The same activity was observed when GolS1 was overexpressed in Arabidopsis plants [PMID 18502973]. GolS1 transcript levels rise in response to methyl viologen, an oxidative damage-inducing agent. Plants over-expressing GolS1 have increased tolerance to salt, chilling, and high-light stress [PMID 18502973].
   enzyme: galactinol synthase, encoded by GolS2 (AT1G56600); evidence: PMID 11846875, 18502973. Note: GolS2 is a galactinol synthase. When, the GolS2 gene was heterologously expressed in E. coli as a GST-fusion protein, the purified GST-fusion protein was shown to catalyze the synthesis of galactinol from myo-inositol and UDP-galactose [PMID 11846875]. The same activity was observed when GolS2 was overexpressed in Arabidopsis plants [PMID 18502973]. GolS2 transcript levels rise in response to methyl viologen, an oxidative damage-inducing agent. Plants over-expressing GolS2 have increased tolerance to salt, chilling, and high-light stress [PMID 18502973].
2. galactinol + sucrose => myo-inositol + raffinose (EC 2.4.1.82; 2.4.1.82-RXN)
   enzyme: galactinol--sucrose galactosyltransferase, encoded by AT4G01970, AT1G55740, AT5G20250
   enzyme: raffinose α-galactosidase, encoded by SIP2 (AT3G57520); evidence: PMID 20739305, 18502973, 10923710. Note: SIP2 encodes a raffinose-specific alpha-galactosidase that catalyzes the breakdown of raffinose into α-D-galactose and sucrose [PMID 20739305]. It does not show any activity with stachyose, galactinol, melibiose, or verbascose [PMID 20739305]. Previous studies suggested that this enzyme would function as a raffinose synthase (see reaction [PMID 18502973], but this enzyme activity was not detected for recombinant SIP2 [PMID 20739305]. Although sucrose is the primary sugar compound transported to sink tissues in the phloem, there is evidence that some raffinose may also be transported in this manner [PMID 10923710]. Promoter-based expression assays indicate that SIP2 transcripts are present in sink tissues, such as the phloem in the root steele. In these locations, SIP2 may function to help unload raffinose from the phloem as part of sink metabolism [PMID 20739305].
   enzyme: raffinose synthase, encoded by SIP1 (AT5G40390). Note: This protein has sequence similarities with other raffinose synthases (EC 3.4.1.82), however a mutant with a T-DNA insertion in the gene coding for this protein was shown to have its levels of verbascose decreased (along with mannitol and sucrose) whereas raffinose and stachyose levels were normal. This observation led the authors to speculate that the enzyme might, in fact, catalyze the formation of verbascose.
3. galactinol + raffinose => myo-inositol + stachyose (EC 2.4.1.67; 2.4.1.67-RXN)
   no enzyme is linked to this step in the database

Genes (12): GolS4, GolS10, GolS3, GolS6, GolS1, GolS7, GolS2, GolS5, STS, SIP2, SIP1, DIN10

Identifier: PWY-5337
Pathway class: Glycan Pathways; Oligosaccharide Biosynthesis
References: PMID 10334866, 11115877, 11846875, 15474032, 11308150

Summary:
Supporting evidence for this pathway in Arabidopsis thaliana col: This pathway is on the list of Accept-If-Predicted Pathways (AIPP) generated for the COMET project, which includes pathways that are present widely throughout the plant kingdom. The AIPP list contains pathways that are automatically accepted if they are predicted for any plant species database. However, AIPP pathways are not automatically imported into databases if they are not predicted by the Pathologic program. Summary from MetaCyc: General Background Stachyose and raffinose are two members of the so-called 'raffinose series' of sucrosyl oligosaccharides (also known as raffinose family oligosaccharides, RFOs). Sucrosyl oligosaccharides represent a large portion of primary oligosaccharides in plants (defined as oligosaccharides synthesized by the action of a glycosyl transferase that mediates the transfer of a glycopyranosyl residue to either the glucopyranosyl or fructofuranosyl moiety of sucrose). They are differentiated from secondary oligosaccharides which are generated by the hydrolysis of higher oligosaccharides, polysaccharides or heterosides. For review, see ). Members of the raffinose series occur at least in traces in each plant family; it is one of the most widespread sucrosyl oligosaccharide series in flowering plants and might even be ubiquitous (see for review). This series comprises raffinose, stachyose, verbascose,ajugose (see also ajugose biosynthesis I (galactinol-dependent)) as well as several other compounds with a higher degree of polymerization (DP; the highest is a nonasaccharide; none of these higher-DP oligosaccharides in the series have not yet been named). The sugars of this series consist of α1,6-linked chains of D-galactose attached to the 6-glucosyl position of sucrose. They are synthesized in leaves, roots and tubers. Raffinose is usually found in all parts of the plants including seeds, unless another sucrosyl oligosaccharide series prevails. Stachyose is often the main oligosaccharide in storage organs although variations occur between species. Functionally, these soluble carbohydrates are used for carbon transport and storage by the plant, although they have also been reported as possibly acting as protective agents during maturation of drying seeds and during cold stress [PMID 12223781, 11115899]. Sugars of this series have long been considered as undesirable non-digestible factors that promote flatulence. Recently, however, it has been suggested that they might have beneficial effects on the gut microflora. Moreover, they have been suggested for non-food applications (organ preservation) [PMID 11308150]. Enzymes of the pathway: The first step of the biosynthesis starts with the formation of the unusual galactosyl donor galactinol. The enzyme allowing the formation of this compound is galactinol synthase, which catalyzes the transfer of a galactosyl residue from UDP-galactose onto myo-inositol [UDP-galactose:myo-inositol (1-α-D) galactosyltransferase]. Several enzymes with this activity have been characterized and purified. The only known function of galactinol is in the biosynthesis of RFOs; it has therefore been postulated that galactinol synthase might be the committed and regulatory step for the synthesis of these compounds. The following step consists in the transfer of galactosyl units from galactinol to sucrose to form raffinose, the first RFO of the series. The enzyme catalyzing this reaction is known as raffinose synthase (galactinol:sucrose 6-galactosyltransferase). Stachyose is formed by the additional incorporation of a galactosyl unit to raffinose by a stachyose synthase (galactinol:raffinose 6-galactosyltransferase).
